violacein
Mus musculus, Comparative Toxicogenomics Database, MeSH C063155

Violacein results in increased activity of protein:
- Casp2, Casp3, Casp9 (PMID 20416285)
